tripeptidyl-peptidase I
KEGG ortholog K01279
Symbol: TPP1, CLN2
EC: 3.4.14.9

## Pathways
- Lysosome (map04142)

## Diseases
- Neuronal ceroid lipofuscinosis (H00149)
- Autosomal recessive spinocerebellar ataxias (H01891)
- Jansky-Bielschowsky disease (H02278)

## Functional classification
- KEGG Orthology (KO) > Brite Hierarchies > Protein families: metabolism > Peptidases and inhibitors
- KEGG Orthology (KO) > Brite Hierarchies > Protein families: genetic information processing > Chaperones and folding catalysts
- KEGG Orthology (KO) > Brite Hierarchies > Protein families: signaling and cellular processes > Exosome
- Enzymes > 3. Hydrolases > 3.4  Acting on peptide bonds (peptidases) > 3.4.14  Dipeptidyl-peptidases and tripeptidyl-peptidases > 3.4.14.9  tripeptidyl-peptidase I
- Peptidases and inhibitors > Serine peptidases > Family S53
- Chaperones and folding catalysts > Intramolecular chaperones > Subtilisin family
- Exosome > Exosomal proteins > Exosomal proteins of other body fluids (saliva and urine)

## Genes in model organisms
- Homo sapiens (human): TPP1
- Mus musculus (house mouse): Tpp1
- Rattus norvegicus (rat): Tpp1
- Danio rerio (zebrafish): tpp1

## References
- Golabek AA et al. Biosynthesis, glycosylation, and enzymatic processing in vivo of human tripeptidyl-peptidase I. J Biol Chem 278:7135-45 (2003) doi:10.1074/jbc.M211872200
- Van Beersel G et al. Different molecular mechanisms involved in spontaneous and oxidative stress-induced mitochondrial fragmentation in tripeptidyl peptidase-1 (TPP-1)-deficient fibroblasts. Biosci Rep 33:e00023 (2013) doi:10.1042/BSR20120104
- Ezaki J et al. Characterization of endopeptidase activity of tripeptidyl peptidase-I/CLN2 protein which is deficient in classical late infantile neuronal ceroid lipofuscinosis. Biochem Biophys Res Commun 268:904-8 (2000) doi:10.1006/bbrc.2000.2207
- Junaid MA et al. Purification and characterization of bovine brain lysosomal pepstatin-insensitive proteinase, the gene product deficient in the human late-infantile neuronal ceroid lipofuscinosis. J Neurochem 74:287-94 (2000) doi:10.1046/j.1471-4159.2000.0740287.x
- Reichard U et al. Sedolisins, a new class of secreted proteases from Aspergillus fumigatus with endoprotease or tripeptidyl-peptidase activity at acidic pHs. Appl Environ Microbiol 72:1739-48 (2006) doi:10.1128/AEM.72.3.1739-1748.2006
